Signaling by Growth hormone-releasing hormone
Organism: Homo sapiens
Source: CellPhoneDB v5

Ligand -> receptor pairs (+ joins subunits):
GHRH -> GHRHR (ligand-receptor)
GHRL -> GPR39 (ligand-receptor)
GHRL -> GHRHR (ligand-receptor)
GHRL -> GHSR (ligand-receptor)

Ligand-side genes: GHRH (Somatoliberin); GHRL (Appetite-regulating hormone)
Receptor genes: GHRHR (Growth hormone-releasing hormone receptor); GHSR (Growth hormone secretagogue receptor type 1); GPR39 (G protein-coupled receptor 39)